Possible Homo sapiens genes, matched automatically to the figure's text: NEAT1, PVT1, STAT3, GNAS-AS1, MIR4319, MALAT1, NBR2, UCA1, HAGLROS

Caption: Long non-coding RNAs (lncRNAs) regulate immune escape in the tumor immune microenvironment (TME). The TME plays a crucial role in tumor development and metastasis. Importantly, it also regulates the expression of lncRNAs across various cell types, including fibroblasts, B cells, macrophages, T cells, and tumor cells, thus, impacting their phenotype and functionality. For example, lncRNA NEAT1 modulates the proliferation and function of Tregs through the STAT5 signaling pathway. Conversely, lncRNA PVT1 is negatively correlated with Treg-associated cytokine levels, enhancing the immunosuppressive effects of MDSCs by regulating their differentiation and function, which in turn promotes tumor progression. Additionally, lncRNA HAGLROS is highly expressed in TNBC cells, promoting tumor growth and metastasis by inducing M2 polarization of TAMs. In contrast, lncRNA NBR2 enhances immune responses against tumors by promoting TAM polarization toward the M1 phenotype through the downregulation of miR-19a. Moreover, lncRNA GNAS-AS1 influences the functionality of CAFs by regulating miR-4319, which facilitates tumor cell migration and invasion. Lastly, lncRNA UCA1 inhibits the cytotoxic activity of CD8+ T cells by upregulating PD-L1 expression, thereby facilitating immune evasion by tumor cells
Paper: The Role of Long Non-Coding RNAs in Modulating the Immune Microenvironment of Triple-Negative Breast Cancer: Mechanistic Insights and Therapeutic Potential. Yongcheng Su, et al. Biomolecules. 2025 Mar;15(3). PMC11939868, F2
Pathway figure: Long non-coding RNAs (lncRNAs) regulate immune escape in the tumor immune microenvironment (TME)
